6-methylthiohexylhydroximoyl-glutathione (cpd23396) in ModelSEED biochemistry

formula C17H29N4O7S2, charge -1, mass 466.0; SMILES CSCCCCC/C(=N/O)SC[C@H](NC(=O)CC[C@H]([NH3+])C(=O)[O-])C(=O)NCC(=O)[O-]; InChIKey QUHKCUMRZNSHRI-NOSOHGNZSA-M

Synonyms: (E)-1-(glutathion-S-yl)-N-hydroxy-omega-(methylsulfanyl)hexan-1-imine; (Z)-1-(glutathion-S-yl)-N-hydroxy-omega-(methylsulfanyl)hexan-1-imine

MetaCyc CPD-12396

Formed in:
- GSH + 6-methylthiohexanonitrile oxide => H2O + 6-methylthiohexylhydroximoyl-glutathione (rxn21813)
- O2 + GSH + 6-Methylthiohexanaldoxime + Reduced flavin <=> 2 H2O + H+ + Flavin + 6-methylthiohexylhydroximoyl-glutathione (rxn45608)
Consumed in:
- H2O + 6-methylthiohexylhydroximoyl-glutathione <=> L-Glutamate + 6-methylthiohexylhydroximoyl-cysteinylglycine (rxn21821)